A human network variation map (an asterisk marks a variant)

Members:
* EGF-EGFR-RAS-ERK signaling pathway (N00001): EGF -> EGFR -> GRB2 -> SOS -> RAS -> RAF -> MEK -> ERK -> CCND1
* HBV HBx to RAS-ERK signaling pathway (N00540): X -> SRC -> GRB2 -> SOS -> RAS -> RAF -> MEK -> ERK -> ELK1
* HCV NS5A to RAS-ERK signaling pathway (N00274): NS5A -| GRB2
* HCV Core to ERK signaling pathway (N00518): Core -| YWHA -| RAF -> MEK -> ERK
* HCV Core to ERK signaling pathway (N00519): Core -> MEK
* TGFA-EGFR-RAS-ERK signaling pathway (N00229): TGFA -> EGFR -> GRB2 -> SOS -> RAS -> RAF -> MEK -> ERK
* TGFA-overexpression to RAS-ERK signaling pathway (N00230): TGFA* -> EGFR -> GRB2 -> SOS -> RAS -> RAF -> MEK -> ERK
* IGF-IGF1R-RAS-ERK signaling pathway (N00233): IGF -> IGF1R -> GRB2 -> SOS -> RAS -> RAF -> MEK -> ERK
* IGF2-overexpression to RAS-ERK signaling pathway (N00235): IGF2* -> IGF1R -> GRB2 -> SOS -> RAS -> RAF -> MEK -> ERK
* IGF1R-overexpression to RAS-ERK signaling pathway (N00237): IGF2 -> IGF1R* -> GRB2 -> SOS -> RAS -> RAF -> MEK -> ERK
* HGF-MET-RAS-ERK signaling pathway (N00216): HGF -> MET -> GRB2 -> SOS -> RAS -> RAF -> MEK -> ERK
* HGF-overexpression to RAS-ERK signaling pathway (N00246): HGF* -> MET -> GRB2 -> SOS -> RAS -> RAF -> MEK -> ERK
* Mutation-activated MET to RAS-ERK signaling pathway (N00005): MET* -> GRB2 -> SOS -> RAS -> RAF -> MEK -> ERK -> CCND1
* MET-overexpression to RAS-ERK signaling pathway (N00248): MET* -> GRB2 -> SOS -> RAS -> RAF -> MEK -> ERK
* HBV HBx to RAS-ERK signaling pathway (N00541): X -> RAS
* HBV HBx to ERK signaling pathway (N00545): X -> ERK -> AP1 => MMP9
* EGF-EGFR-RAS-JNK signaling pathway (N00542): EGF -> EGFR -> GRB2 -> SOS -> RAS -> MEKK1 -> MKK4 -> JNK
* HBV HBx to JNK signaling pathway (N00543): X -> JNK -> JUN
* Ca2+-PYK2-RAS-ERK signaling pathway (N00538): Ca2+ -> PTK2B -> SRC -> GRB2 -> SOS -> RAS -> RAF -> MEK -> ERK
* HBV HBx to Ca2+-PYK2-RAS-ERK signaling pathway (N00539): X -> VDAC3 -> Ca2+
* EGF-EGFR-PI3K signaling pathway (N00033): EGF -> EGFR -> PI3K -> PIP3 -> AKT -| BAD
* HBV HBx to PI3K signaling pathway (N00267): X -> PI3K
* HCV NS5A to PI3K signaling pathway (N00272): NS5A -> PI3K
* Mutation-activated PI3K to PI3K signaling pathway (N00049): PI3K* -> PIP3 -> AKT -> MTOR -> S6K
* TGFA-EGFR-PI3K signaling pathway (N00231): TGFA -> EGFR -> PI3K -> PIP3 -> AKT -> MTOR
* TGFA-overexpression to PI3K signaling pathway (N00232): TGFA* -> EGFR -> PI3K -> PIP3 -> AKT
* IGF2-IGF1R-PI3K signaling pathway (N00234): IGF2 -> IGF1R -> PI3K -> PIP3 -> AKT -> MTOR -> S6K
* IGF1R-overexpression to PI3K signaling pathway (N00238): IGF2 -> IGF1R* -> PI3K -> PIP3 -> AKT -> MTOR -> S6K
* IGF2-overexpression to PI3K signaling pathway (N00236): IGF2* -> IGF1R -> PI3K -> PIP3 -> AKT -> MTOR -> S6K
* HGF-MET-PI3K signaling pathway (N00043): HGF -> MET -> GAB1 -> PI3K -> PIP3 -> AKT -| BAD
* HGF-overexpression to PI3K signaling pathway (N00247): HGF* -> MET -> GAB1 -> PI3K -> PIP3 -> AKT -| BAD
* Mutation-activated MET to PI3K signaling pathway (N00044): MET* -> GAB1 -> PI3K -> PIP3 -> AKT -| BAD
* MET-overexpression to PI3K signaling pathway (N00249): MET* -> GAB1 -> PI3K -> PIP3 -> AKT -| BAD
* PTEN-PIP3-AKT signaling pathway (N00220): PTEN -| PIP3 -> AKT
* Mutation-inactivated PTEN to PI3K signaling pathway (N00052): PTEN* // PIP3 -> AKT
* Wnt signaling pathway (N00056): WNT -> (FZD+LRP5/6) -> (DVL+FRAT) -| (GSK3B+AXIN+APC) -| CTNNB1 -> TCF/LEF => (MYC,CCND1)
* FZD7-overexpression to Wnt signaling pathway (N00059): WNT -> (FZD7*+LRP5/6) -> (DVL+FRAT) -| (GSK3B+AXIN+APC) -| CTNNB1 -> TCF/LEF => (MYC,CCND1)
* Mutation-inactivated AXIN to Wnt signaling pathway (N00242): (GSK3B+APC) // AXIN* // CTNNB1 -> TCF/LEF => (MYC,CCND1)
* Mutation-activated CTNNB1 to Wnt signaling pathway (N00058): (GSK3B+AXIN+APC) // CTNNB1* -> TCF/LEF => (BIRC5,MYC,CCND1)
* TGF-beta signaling pathway (N00063): TGFB -> (TGFBR2+TGFBR1) -> (SMAD2,SMAD3) == SMAD4
* HBV HBx to TGF-beta signaling pathway (N00531): X -> TGFB -> (TGFBR2+TGFBR1) -> (SMAD2,SMAD3) == SMAD4
* TGFBR2-reduced expression to TGF-beta signaling pathway (N00241): (TGFBR2*+TGFBR1) // (SMAD2,SMAD3)
* TGFA-EGFR-PLCG-PKC signaling pathway (N00227): TGFA -> EGFR -> PLCG -> IP3 -> (Ca2+,DAG) -> PKC -> ELK1
* TGFA-overexpression to PLCG-PKC signaling pathway (N00228): TGFA* -> EGFR -> PLCG -> IP3 -> (Ca2+,DAG) -> PKC -> ELK1
* Cytokine-Jak-STAT signaling pathway (N00053): Cytokine -> Receptor -> JAK -> STAT => PIM1
* HBV HBx to Jak-STAT signaling pathway (N00548): X -> STAT3
* TLR1/2/4-NFKB signaling pathway (N00435): (TLR1,TLR2,TLR4) -> (TIRAP+MYD88) -> (IRAK4+IRAK1) -> (TRAF6+TAK1+TAB2) -> IKK -> NFKBIA -> NFKB => (TNF,IL6,IL12A,IL12B)
* HBV HBe to TLR2/4-NFKB signaling pathway (N00556): C -| TLR2
* HBV HBe to TLR2/4-NFKB signaling pathway (N00557): C -| TIRAP
* HBV HBeAg to TLR2/4-NFKB signaling pathway (N00549): C -| MYD88
* HBV HBeAg to TLR2/4-NFKB signaling pathway (N00550): C -| NFKB
* HCV core to TNF-NFKB signaling pathway (N00269): Core -> NFKB
* TLR2/4-MAPK signaling pathway (N00438): (TLR2,TLR4) -> (TIRAP+MYD88) -> (IRAK4+IRAK1) -> (TRAF6+TAK1+TAB2) -> (MEK,MKK3/6,MKK4/7) -> (ERK,p38,JNK) -> AP1
* HBV HBs to TLR2/4-MAPK signaling pathway (N00551): S -| JNK
* TLR4-IRF3/7 signaling pathway (N00553): TLR4 -> TICAM2 -> TICAM1 -> TRAF3 -> (IKBKE+TBK1) -> (IRF3,IRF7) => IFNB1
* HBV HBe to TLR4-IRF3/7 signaling pathway (N00554): C -| TICAM2
* HBV HBe to TLR4-IRF3/7 signaling pathway (N00555): C -| TICAM1
* TLR3-IRF3 signaling pathway (N00149): TLR3 -> TICAM1 -> TRAF3 -> (IKBKE+TBK1) -> IRF3 -> (CREBBP,EP300) => IFNB1
* HCV NS3/4A to TLR3-IRF3 signaling pathway (N00516): (NS3,NS4A) -| TICAM1
* HBV pol to TLR3-IRF3 signaling pathway (N00552): P -| DDX3X == (IKBKE+TBK1)
* RIG-I-IRF7/3 signaling pathway (N00469): RNA -> RIGI -> MAVS -> TRAF3 -> (TANK+NAP1+SINTBAD) -> (TBK1+IKBKE) -> (IRF7,IRF3) => (IFNA,IFNB1)
* HCV NS3/4A to RIG-I-like receptor signaling pathway (N00271): (NS3,NS4A) -| MAVS
* HBV HBx to RIG-I-like receptor signaling pathway (N00268): X -| MAVS
* Oligoadenylate synthetase (OAS)/RNase L pathway (N00515): OAS -> 2-5A -> RNASEL
* HCV NS5A to oligoadenylate synthetase (OAS)/RNase L pathway (N00273): NS5A -| OAS
* Type I IFN signaling pathway (N00150): (IFNA,IFNB1) -> (IFNAR1+IFNAR2) -> (JAK1,TYK2) -> (STAT1+STAT2+IRF9) => (IRF7,EIF2AK2)
* HCV Core to IFN signaling pathway (N00270): Core -| (STAT1+STAT2+IRF9)
* HBV pol to IFN signaling pathway (N00558): P -| (STAT1+STAT2)
* TNF-NFKB signaling pathway (N00151): TNF -> TNFRSF1A -> (RIPK1+TRADD+TRAF2/5) -> (TAB1/2/3+TAK1) -> IKK -> NFKBIA -> NFKB
* HCV NS5A to TNF-NFKB signaling pathway (N00525): NS5A -| (TRADD+TRAF2)
* Extrinsic apoptotic pathway (N00145): TNF -> TNFRSF1A -> (RIPK1+TRADD+TRAF2/5) -> FADD -> CASP8 -> (CASP3,CASP7)
* HCV NS5A to extrinsic apoptotic pathway (N00524): NS5A -| TRADD
* HCV core to extrinsic apoptotic pathway (N00528): Core -> CFLAR -| CASP8
* CXCL12-CXCR4-PKC-ERK signaling pathaway (N00546): CXCL12 -> CXCR4 -> GNAQ -> (PLCB,PLCG) -> IP3 -> Ca2+ -> PKC -> RAF -> MEK -> ERK
* HBV LHBs to PKC-ERK signaling pathway (N00547): S -> PKC
* KEAP1-NRF2 signaling pathway (N00243): (O2-,HO2,H2O2,OH,ACRL,4HNE,NO) -| KEAP1 -| NRF2 => (HMOX1,NQO1,GST,TXNRD1)
* Mutation-inactivated KEAP1 to KEAP1-NRF2 signaling pathway (N00244): KEAP1* // NRF2 => (HMOX1,NQO1,GST,TXNRD1)
* Mutation-activated NRF2 to KEAP1-NRF2 signaling pathway (N00245): KEAP1 // NRF2* => (HMOX1,NQO1,GST,TXNRD1)
* MDM2-p21-Cell cycle G1/S (N00066): CDKN2A -| MDM2 -| TP53 => CDKN1A -| (CCND+CDK4/6) -> RB1 // E2F
* HCV Core to p21-cell cycle G1/S (N00521): Core -| TP53
* HCV NS5A to p21-cell cycle G1/S (N00520): NS5A -| TP53
* HCV NS3 to p21-cell cycle G1/S (N00522): NS3 -| TP53
* HCV Core to p21-cell cycle G1/S (N00523): Core -| CDKN1A
* Deleted p16(INK4a) to p16-cell cycle G1/S (N00071): CDKN2A* // (CCND+CDK4/6) -> RB1 // E2F
* Loss of RB1 to cell cycle G1/S (N00074): RB1* // E2F
* MDM2-p21-Cell cycle G1/S (N00536): CDKN2A -| MDM2 -| TP53 => CDKN1A -| (CCNE+CDK2) -> RB1 // E2F
* HBV HBx to cell cycle G1/S (N00537): X -> (CCNE+CDK2) -> RB1 // E2F
* Crosstalk between extrinsic and intrinsic apoptotic pathways (N00146): (FASLG,TNFSF10) -> (FAS,TNFRSF10B) -> FADD -> (CASP8,CASP10) -> BID -> (BAX,BAK1) -> CYCS == APAF1 -> CASP9 -> (CASP3,CASP7)
* HCV Core to crosstalk between extrinsic and intrinsic apoptotic pathways (N00527): Core -> FAS
* HCV NS3 to crosstalk between extrinsic and intrinsic apoptotic pathways (N00526): NS3 -> CASP8
* HBV HBx to Crosstalk between extrinsic and intrinsic apoptotic pathways (N00534): X -> BAX
* HBV HBx to Crosstalk between extrinsic and intrinsic apoptotic pathways (N00533): X -> BIRC5 -| CASP9
* Telomerase activity (N00239): TERC // DNA
* TERT-overexpression to telomerase activity (N00240): (TERT*+TERC) -> DNA
* Mutation-inactivated TP53 to transcription (N00115): TP53* // (CDKN1A,GADD45,BAX,BAK1,DDB2,POLK)
* HBV HBx to p53-mediated transcription (N00535): X -| TP53 => (CDKN1A,BAX,FAS)
* HBV HBx to Egr-mediated transcription (N00532): X -> (EGR2,EGR3) == EP300 => FASLG
* HBV HBx to CREB-mediated transcription (N00544): X -> CREBBP == (CREB+ATF2) => (CXCL8,PCNA)
* HCV core to RXRA/PPARA-mediated transcription (N00529): Core -> (RXRA+PPARA) => (CCND1,CDK4,MYC)
* HCV core to RXRA/LXRA-mediated transcription (N00530): (Core+PSME3) -> (RXRA+NR1H3) => (CCND1,CDK4,MYC)

This map is Hepatocellular carcinoma.
KEGG network variation map nt06263, Homo sapiens
Category: Disease view; Cancer

Diseases:
* Hepatocellular carcinoma (H00048)

Cross-references:
* PATH: hsa05225
